Text mining of the figure suggests these Homo sapiens genes: U2AF2, SF1, U2AF1
Text mining of the figure suggests these Mus musculus genes: ag, U2af2, Sf1, U2af1

Caption: U2-dependent (major) spliceosome versus U12-dependent (minor) spliceosome. (A) The main determinants for distinguishing U2- and U12-type introns are the 5′ splice site (5′SS) and branch point sequence (BPS). U12-type introns are subdivided into AT-AC or GT-AG minor introns based on their terminal dinucleotides. (B) U2- and U12-type introns are recognized differently by their respective spliceosomes. U2-type introns are initially recognized by the U1 snRNP binding to the 5′SS, splicing factor 1 (SF1) binding to the BPS and U2 auxiliary factor (U2AF2/1) heterodimer binding to the polypyrimidine tract (PPT) and 3′SS, respectively. Subsequently, the U2 snRNA associates with the BPS and displaces SF1, converting the E complex to A complex. In contrast to the U2-type introns, the 5′SS and BPS of U12-type introns are recognized cooperatively by the U11 and U12 snRNAs of the di-snRNP, respectively, thereby forming the U12-type A complex. The following steps in the splicing process are similar between the U2- and U12-dependent pathway, and lead to similar catalytic structures and catalytic reactions of splicing
Paper: Emerging roles of spliceosome in cancer and immunity. Hui Yang, et al. Protein Cell. 2022 Aug;13(8):559-579. PMC9232692, F2
Pathway figure: Emerging roles of spliceosome in cancer and immunity
